Pathway: glycine biosynthesis
Organism: Mycobacterium leprae (strain TN)

Class: Amino-acid biosynthesis

Sub-pathway: glycine from L-serine
Step 1 of 1: Serine hydroxymethyltransferase, gene glyA (ML1953), UniProt Q9X794, EC 2.1.2.1
  (6R)-5,10-methylene-5,6,7,8-tetrahydrofolate + glycine + H2O = (6S)-5,6,7,8-tetrahydrofolate + L-serine [RHEA:15481]
  Cofactors: pyridoxal 5'-phosphate
  Location: Cytoplasm
  Function: Catalyzes the reversible interconversion of serine and glycine with tetrahydrofolate (THF) serving as the one-carbon carrier. This reaction serves as the major source of one-carbon groups required for the biosynthesis of purines, thymidylate, methionine, and other important biomolecules. Also exhibits THF-independent aldolase activity toward beta-hydroxyamino acids, producing glycine and aldehydes, via a retro-aldol mechanism.
  Evidence for the pathway: by sequence model
